LPS lipid A biosynthesis in Geobacter sp. (strain M21)

Class: Bacterial outer membrane biogenesis

Member: UDP-3-O-acylglucosamine N-acyltransferase, gene lpxD (GM21_3419), UniProt C6E5B9, EC 2.3.1.191
  a UDP-3-O-[(3R)-3-hydroxyacyl]-alpha-D-glucosamine + a (3R)-hydroxyacyl-[ACP] = a UDP-2-N,3-O-bis[(3R)-3-hydroxyacyl]-alpha-D-glucosamine + holo-[ACP] + H(+) [RHEA:53836]
  Function: Catalyzes the N-acylation of UDP-3-O-acylglucosamine using 3-hydroxyacyl-ACP as the acyl donor. Is involved in the biosynthesis of lipid A, a phosphorylated glycolipid that anchors the lipopolysaccharide to the outer membrane of the cell.
  Evidence for the pathway: by sequence model
